Pathway figure: PPI network of “drug-compound-target-pathway” of cinobufotalin injection for lung cancer
Paper: Network Pharmacology Study on the Pharmacological Mechanism of Cinobufotalin Injection against Lung Cancer. Yun Mao, et al. Evid Based Complement Alternat Med. 2020;2020:1246742. PMC7048923, F6
Candidate Homo sapiens genes, from OCR of the figure and alias matching: TNF, FLT3, FHIT, FGFR2, KDR, EP300, KIT, HPGD, ELANE, EZH2, DPYD, MDM2, EDNRA, MME, MMP2, MPO, PGR, CHEK2, MTOR, CA9, PIK3CA, BCL2, PPARG, AXL, PRKCA, PTGS2, AURKA, PTK2B, RET, SETD2, CAT, AR, CASP3, TERT, TTR, SLC6A4, SRC, AKT2, TYMP, TYMS, VDR, ADA, VHL

Caption: PPI network of “drug-compound-target-pathway” of cinobufotalin injection for lung cancer. The square represents cinobufotalin injection, the diamond represents drug composition, the circle represents the target of cinobufotalin injection for lung cancer, and the concave quadrangle represents the signaling pathway. PPI: protein‐protein interaction.
